nicotinic acetylcholine receptor beta-3
KEGG ortholog K04814
Symbol: CHRNB3

[Pathways]
  Neuroactive ligand-receptor interaction (map04080)

[Functional classification]
  KEGG Orthology (KO) > Brite Hierarchies > Protein families: signaling and cellular processes > Ion channels
  Ion channels > Ligand-gated channels > Acetylcholine (nicotinic)

[Genes in model organisms]
  Homo sapiens (human): CHRNB3
  Mus musculus (house mouse): Chrnb3
  Rattus norvegicus (rat): Chrnb3
  Danio rerio (zebrafish): chrnb3b, chrnb3a

[Cross-references]
  GO: 0004889 0015464
  TC: 1.A.9.1

[References]
  Willoughby JJ et al. Molecular cloning of a human neuronal nicotinic acetylcholine receptor beta 3-like subunit. Neurosci Lett 155:136-9 (1993) PMID:7690916
